Organism: Fusobacterium nucleatum subsp. nucleatum (strain ATCC 25586 / DSM 15643 / BCRC 10681 / CIP 101130 / JCM 8532 / KCTC 2640 / LMG 13131 / VPI 4355)

Sub-pathway: 3-deoxy-D-manno-octulosonate from D-ribulose 5-phosphate
Step 2 of 3: 2-dehydro-3-deoxyphosphooctonate aldolase, gene kdsA (FN1224), UniProt Q8RE91, EC 2.5.1.55
  D-arabinose 5-phosphate + phosphoenolpyruvate + H2O = 3-deoxy-alpha-D-manno-2-octulosonate-8-phosphate + phosphate [RHEA:14053]
  Location: Cytoplasm
  Evidence for the pathway: by sequence model

Pathway: 3-deoxy-D-manno-octulosonate biosynthesis (carbohydrate biosynthesis) in Fusobacterium nucleatum subsp. nucleatum (strain ATCC 25586 / DSM 15643 / BCRC 10681 / CIP 101130 / JCM 8532 / KCTC 2640 / LMG 13131 / VPI 4355).
